Category: Zinc fingers MIZ-type
Organism: Homo sapiens
Source: HGNC, mainclass

Members (7):
1. NSMCE2, PIAS1, PIAS2, PIAS3, PIAS4, ZMIZ1, ZMIZ2